Hydroxymalonyl-[acp]
KEGG compound C18617
Also called: Hydroxymalonyl-ACP; (2R)-Hydroxymalonyl-[acp]; (2R)-2-Hydroxymalonyl-[acyl-carrier-protein]

## Properties
* Formula: C3H3O4SR

## Reactions
* (2R)-2-Hydroxy-3-oxopropanoyl-[acyl-carrier-protein] + H2O + Acceptor <=> Hydroxymalonyl-[acp] + Reduced acceptor (R13699)

## Cross-references
* PubChem: 124489291
* ChEBI: 81868
